Organism: Zinnia elegans (Garden zinnia) (Zinnia violacea)

Sub-pathway: trans-4-coumarate from trans-cinnamate
Step 1 of 1: Trans-cinnamate 4-monooxygenase, gene CYP73A12, UniProt Q43240, EC 1.14.14.91
  (E)-cinnamate + reduced [NADPH--hemoprotein reductase] + O2 = (E)-4-coumarate + oxidized [NADPH--hemoprotein reductase] + H2O + H(+) [RHEA:10608]
  Cofactors: heme
  Location: Membrane; Single-pass membrane protein
  Evidence for the pathway: curator inference

Pathway: trans-4-coumarate biosynthesis (phenylpropanoid metabolism) in Zinnia elegans (Garden zinnia) (Zinnia violacea).
